MNXR200177: reaction in the MetaNetX namespace

Reaction: (4R,5R)-4,5-dihydroxycyclohex-1-ene-1-carboxyadenylate + FkbB polyketide synthase = 4,5-dihydroxycyclohexene-1-carboxyl-[FkbB polyketide synthase] + H(+) + AMP
Mass and charge balanced.
Compounds:
- (4R,5R)-4,5-dihydroxycyclohex-1-ene-1-carboxyadenylate (MNXM1559955; metacycM:CPD-26191), C17H21N5O10P, charge -1, SMILES NC1=C2N=CN([C@@H]3O[C@H](COP(=O)([O-])OC(=O)C4=CC[C@@H](O)[C@H](O)C4)[C@@H](O)[C@H]3O)C2=NC=N1
- FkbB polyketide synthase (MNXM1562875; metacycM:FkbB-PKS), C14H25N3O8PS*2, charge -1, SMILES [*]N[C@@H](COP(=O)([O-])OCC(C)(C)[C@@H](O)C(=O)NCCC(=O)NCCS)C([*])=O
- 4,5-dihydroxycyclohexene-1-carboxyl-[FkbB polyketide synthase] (MNXM1562784; metacycM:CPLX-85421), C21H33N3O11PS*2, charge -1, SMILES [*]N[C@@H](COP(=O)([O-])OCC(C)(C)[C@@H](O)C(=O)NCCC(=O)NCCSC(=O)C1=CC[C@@H](O)[C@H](O)C1)C([*])=O
- H(+) (MNXM1; mnx:PROTON), H, charge 1, SMILES [H+]
- AMP (MNXM728294; chebi:456215), C10H12N5O7P, charge -2, SMILES NC1=NC=NC2=C1N=CN2[C@@H]1O[C@H](COP(=O)([O-])[O-])[C@@H](O)[C@H]1O

The same reaction in each source database:
- MetaCyc RXN-23638: FkbB polyketide synthase + (4R,5R)-4,5-dihydroxycyclohex-1-ene-1-carboxyadenylate => 4,5-dihydroxycyclohexene-1-carboxyl-[FkbB polyketide synthase] + AMP + H+
